Organism: Homo sapiens
Source: UniProt tissue, tissue

Members (4):
CD55, ENPP2, LGALS3BP, RNASE2

Category: Body fluids